Regulated entity: MKNK1
Type: protein
Organism: Homo sapiens
Identifier: Q9BUB5
Protein name: MAP kinase-interacting serine/threonine-protein kinase 1

Curated causal relations that act on it:
- ERK1/2 (protein family: MAPK3, MAPK1) up-regulates the activity of MKNK1 by phosphorylation at Thr250 (NSCTPITtPELTTPC), Thr255 (ITTPELTtPCGSAEY).
  Evidence (PMID 9155018; in vitro): These results indicate that MNK1 is a novel class of protein kinase that is activated through both the ERK and p38 MAP kinase signaling pathways
  Evidence (PMID 17130135; Homo sapiens, MCF-7 cell): We generated a phosphospecific antibody to Thr(P)-214 in the T-loop of MNKs and found that phosphorylations of both Thr-209 and Thr-214 in human MNK1 are required for activation
- Gbeta (protein family: GNB5, GNB3, GNB1, GNB2, GNB4) up-regulates MKNK1 by phosphorylation.
  Evidence (PMID 9155018; Homo sapiens, HeLa cell; inferred from 70% family members): Mnk1 was phosphorylated and activated in vitro by erk1 and p38 map kinasespreliminary results showed that thr344 at least was one of the major sites phosphorylated by erk1
- MAPK1 (Mitogen-activated protein kinase 1) up-regulates MKNK1 by phosphorylation.
  Evidence (PMID 9155017; Homo sapiens): We have identified a new subfamily of murine serine/threonine kinases, whose members, map kinase-interacting kinase 1 (mnk1) and mnk2, bind tightly to the growth factor-regulated map kinases, erk1 and erk2erk and p38 phosphorylate mnk1 and mnk2, which stimulates their in vitro kinase activity toward a substrate, eukaryotic initiation factor-4e (eif-4e).
- MAPK14 (Mitogen-activated protein kinase 14) up-regulates the activity of MKNK1 by phosphorylation at Thr250 (NSCTPITtPELTTPC).
  Evidence (PMID 9155017; Homo sapiens): Mnk1, but not mnk2, also binds strongly to the stress-activated kinase, p38. Erk and p38 phosphorylate MNK1 and Mnk2.
  Evidence (PMID 9155018; in vitro): These results indicate that MNK1 is a novel class of protein kinase that is activated through both the ERK and p38 MAP kinase signaling pathways
- MAPK14 (Mitogen-activated protein kinase 14) up-regulates MKNK1 by phosphorylation at Thr255 (ITTPELTtPCGSAEY).
  Evidence (PMID 9155017; Homo sapiens): Mnk1, but not mnk2, also binds strongly to the stress-activated kinase, p38.
- MAPK3 (Mitogen-activated protein kinase 3) up-regulates MKNK1 by phosphorylation at Thr385 (APEKGLPtPQVLQRN).
  Evidence (PMID 9155017; Homo sapiens): We have identified a new subfamily of murine serine/threonine kinases, whose members, map kinase-interacting kinase 1 (mnk1) and mnk2, bind tightly to the growth factor-regulated map kinases, erk1 and erk2.
  Evidence (PMID 9155018; Homo sapiens, HeLa cell): Mnk1 was phosphorylated and activated in vitro by erk1 and p38 map kinasespreliminary results showed that thr344 at least was one of the major sites phosphorylated by erk1
- MAPK3 (Mitogen-activated protein kinase 3) up-regulates the activity of MKNK1 by phosphorylation.
  Evidence (PMID 9155018; in vitro): These results indicate that MNK1 is a novel class of protein kinase that is activated through both the ERK and p38 MAP kinase signaling pathways
- Tomivosertib (chemical) down-regulates the activity of MKNK1 by chemical inhibition.
  Evidence (PMID 29526098; Homo sapiens): Compound 23 (eFT508), an exquisitely selective, potent dual MNK1/2 inhibitor, was designed to assess the potential for control of oncogene signaling at the level of mRNA translation.
- PPP2CA (Serine/threonine-protein phosphatase 2A catalytic subunit alpha isoform) down-regulates MKNK1 by dephosphorylation at Thr250 (NSCTPITtPELTTPC), Thr255 (ITTPELTtPCGSAEY).
  Evidence (PMID 20927323; Homo sapiens): Moreover, a dephosphorylation assay revealed that pp2a could directly dephosphorylate mnk1 and eif4e.
- PAK2 (Serine/threonine-protein kinase PAK 2) down-regulates the activity of MKNK1 by phosphorylation at Ser39 (RRGRATDsLPGKFED).
  Evidence (PMID 15234964; Homo sapiens, HEK-293 cell): Phosphorylation of Mnk1 by caspase-activated Pak2/gamma-PAK inhibits phosphorylation and interaction of eIF4G with Mnk. When 293T cells are subjected to apoptotic induction by hydrogen peroxide, Mnk1 is phosphorylated at both Thr(22) and Ser(27). These results indicate a role for Pak2 in the down-regulation of translation initiation in apoptosis by phosphorylation of Mnk1.
- SGK1 (Serine/threonine-protein kinase Sgk1) down-regulates the activity of MKNK1 by phosphorylation at Ser353 (S-->K), Ser352 (SEAKDLIsKLLVRDA).
  Evidence (PMID 28545025; in vitro): We show that SGK1 phosphorylates MNK1 at a conserved site, which represses its activity.